Relations of Homo sapiens SOWAHB in Comparative Toxicogenomics Database, through Pathway Commons
Pathway Commons computed the links between genes from records about chemicals. Many just mean that two genes share a chemical or a treatment in the cited papers.

SOWAHB has its expression controlled by TGFB1 [PMID 30165855].
SOWAHB has its state changed by CXCL8 [PMID 25435355, 28238931]; HSPA1A [PMID 25435355, 31730894].
SOWAHB is affected by 17beta-estradiol [PMID 30165855]; Arsenic [PMID 25304211]; N(alpha)-methyl-L-tryptophan [PMID 31054353]; aflatoxin B1 [PMID 27153756]; benzo[a]pyrene [PMID 25435355, 27901495, 32234424]; cadmium dichloride [PMID 21457566]; ethylparaben [PMID 37690743]; urethane [PMID 28818685]; valproic acid [PMID 29154799].